Equation: D-sedoheptulose 7-phosphate = 2-epi-5-epi-valiolone + phosphate
Left side:
- D-sedoheptulose 7-phosphate [sedoheptulose 7-phosphate(2−)]: CHEBI:57483; formula C7H13O10P, charge -2; SMILES O=C(CO)[C@@H](O)[C@H](O)[C@H](O)[C@H](O)COP(=O)([O-])[O-]
Right side:
- 2-epi-5-epi-valiolone: CHEBI:84187; formula C7H12O6, charge 0; SMILES O=C1C[C@@](O)(CO)[C@@H](O)[C@H](O)[C@@H]1O
- phosphate [hydrogenphosphate]: CHEBI:43474; formula HO4P, charge -2; SMILES O=P([O-])([O-])O
Reaction SMILES (left to right): O=C(CO)[C@@H](O)[C@H](O)[C@H](O)[C@H](O)COP(=O)([O-])[O-]>>O=C1C[C@@](O)(CO)[C@@H](O)[C@H](O)[C@@H]1O.O=P([O-])([O-])O
Status: approved, chemically balanced.

Enzymes curated in Swiss-Prot (6 proteins, 6 organisms):
- Actinomyces sp: cetA (A1YPR2; experimental; PMID:17195255)
- Actinoplanes sp. (strain ATCC 31044 / CBS 674.73 / SE50/110): acbC (Q9ZAE9; experimental; PMID:10196166)
- Allostigmatella aurantiaca (strain DW4/3-1) (Stigmatella aurantiaca): gacC (E3FKM2; experimental; PMID:28182402)
- Streptomyces albus (strain ATCC 21838 / DSM 41398 / FERM P-419 / JCM 4703 / NBRC 107858): salQ (A8D7K2; experimental; PMID:18648803)
- Streptomyces glaucescens: gacC (B0B0T7; experimental; PMID:28182402)
- Streptomyces hygroscopicus subsp. jinggangensis (strain 5008): valA (H2K887; experimental; PMID:16151088)

Literature: PMID:17335096, PMID:11463258, PMID:23857509

Enzyme classification: EC 4.2.3.152, 2-epi-5-epi-valiolone synthase
Cross-references: MetaCyc RXN-9140; KEGG R10937
Rhea entry RHEA:44184.
